A drug

Efficacy
Pharmaceutic aid (emollient, ointment base)

The drug described above: Ointment, rose water (USP)
KEGG drug D05238

Cross-references
CAS: 8030-52-2
PubChem: 47206956
